Pathway figure: ARL4C Regulates the Progression of Clear Cell Renal Cell Carcinoma by Affecting the Wnt/Beta-Catenin Signaling Pathway
Paper: ARL4C Regulates the Progression of Clear Cell Renal Cell Carcinoma by Affecting the Wnt/β-Catenin Signaling Pathway. Peizhi Zhang, et al. J Oncol. 2022;2022:2724515. PMC9239764, F9
Possible Homo sapiens genes, matched automatically to the figure's text: CTNNB1, CDH2, CDH1

Caption: Schematic representation of ARL4C as a key molecule of the Wnt/β-catenin pathway regulating the EMT of ccRCC (further experimental confirmation is required).
